# AKAP12-PDE8A complex

Organism: Homo sapiens
Source: CORUM
Cell line: AC16 human-derived cardiomyocyte cell lines
Purification: western blot
Reference: PMID 38506047

AKAP12 upregulation associates with PDE8A to accelerate cardiac dysfunction. PDE8A is in the vicinity of AKAP12 signalosome, and higher levels of AKAP12 in cardiomyocytes enhance this interaction in response to acute betaAR stimulation. Therefore, PDE8A is potentially stabilized within the signalosome which contributes to the reduced cAMP levels near the receptor (PMID: 38506047).

Subunits (2):
- AKAP12 (A-kinase anchoring protein 12): A-kinase anchor protein 12
- PDE8A (phosphodiesterase 8A): High affinity cAMP-specific and IBMX-insensitive 3',5'-cyclic phosphodiesterase 8A

Functions: 3',5'-cyclic-AMP phosphodiesterase activity; protein kinase A binding
Drugs: Inhibition of PDE8 by the PDE inhibitor dipyridamole (DP) activates cAMP signaling and suppresses two major integrins involved in Teff cell adhesion (PMID: 20711499). PF-04957325 is a selective PDE8 inhibitor (PMID: 38506047).
